IPO11 (importin 11)
Signalling relations curated in SPIKE. Organism: Homo sapiens.

Interacts with: PHLDA3 (Y2H) [PMID 17145710]; RAN (IP) [PMID 16189514]; PTP4A3 (Y2H) [PMID 17145710]; ARF6 (Y2H) [PMID 17145710]; PLCD4 (IP) [PMID 16189514]; TRAF2 (IP) [PMID 16189514, 16713569]; RAB5IF (Y2H) [PMID 17145710, 17353931]